TRIM63 (tripartite motif containing 63)
Signalling relations curated in SPIKE. Organism: Homo sapiens.

Upstream: NFkB activates (+) TRIM63 by transcription regulation [Cai 2004, PMID 15479644]
Upstream: NFkB Complex activates (+) TRIM63 by transcription regulation [Cai 2004, PMID 15479644]
Upstream: FOXO1 activates (+) TRIM63 by transcription regulation [Waddell 2008, PMID 18612045]
Upstream: FOXO1 regulates (effect not stated) TRIM63 by transcription regulation [Waddell 2008, PMID 18612045]
Interacts with: SQSTM1 (Y2H) [PMID 18157088]; TTN (Y2H) [PMID 18157088]; GFM1 (Y2H) [PMID 18157088]; NOMO1 (Y2H) [PMID 18157088]; ACTA1 (Y2H) [PMID 18157088]; CCAR1 [PMID 18157088]; MYOZ1 (Y2H) [PMID 18157088]; FHL2 (Y2H) [PMID 18157088]; NDUFA1 (Y2H) [PMID 18157088]; UBE2D2 (Y2H) [PMID 19549727]; UBE2D3 (Y2H) [PMID 19549727]; UBE2D1 (Y2H) [PMID 19549727]; UBE2I (IP) [PMID 16713569]; UQCRC1 (Y2H) [PMID 18157088]; TCAP (Y2H) [PMID 18157088]; NEBL (Y2H) [PMID 18157088]; NEB (Y2H) [PMID 18157088]; TNNI3 (Y2H) [PMID 18157088]; MRPL41 [PMID 18157088]; GMEB1 (Y2H) [PMID 18157088]; ACTC1 (Y2H) [PMID 18157088]; EIF3E (Y2H) [PMID 18157088]; UXT (Y2H) [PMID 18157088]; MYBPC3 (Y2H) [PMID 18157088]; TNNT1 (Y2H) [PMID 18157088]
Interacts with: FLNC (Y2H) [PMID 18157088]; MRPL19 (Y2H) [PMID 18157088]; ATP5F1B (Y2H) [PMID 18157088]; MRPL2 (Y2H) [PMID 18157088]; DCAF6 (Y2H) [PMID 18157088]; EEF1G [PMID 18157088]; LMCD1 (Y2H) [PMID 18157088]; ECHS1 (Y2H) [PMID 18157088]; TNNI2 (Y2H) [PMID 18157088]; DES (Y2H) [PMID 18157088]